Recent advances in brassinosteroid biosynthetic pathway: insight into novel brassinosteroid shortcut pathway
Recent advances in brassinosteroid biosynthetic pathway: insight into novel brassinosteroid shortcut pathway. Toshiyuki Ohnishi. J Pestic Sci. 2018 Aug 20;43(3):159-167. PMC6140664, F3
